1,4-dihydroxy-2-methylbenzene (cpd33560) in ModelSEED biochemistry

formula C7H8O2, charge 0, mass 124.139; SMILES Cc1cc(O)ccc1O; InChIKey CNHDIAIOKMXOLK-UHFFFAOYSA-N

Synonyms: 2,5-dihydroxytoluene; 2-methyl-1,4-benzenediol; 2-methylbenzene-1,4-diol; 2-methylhydroquinol; p-toluquinol; methyl-p-hydroquinol; toluquinol

MetaCyc CPD-16720

Formed in:
- O2 + m-Cresol + Reduced flavin <=> H2O + H+ + Flavin + 1,4-dihydroxy-2-methylbenzene (rxn45330)
Consumed in:
- 1,4-dihydroxy-2-methylbenzene => GSH + 6-(glutathion-S-yl)-2-methylhydroquinone (rxn40614, EC 1.8.5.7)